Reaction: H2O + 5-Phospho-alpha-D-ribose 1-diphosphate <-> Phosphate + D-Ribose 1,5-bisphosphate (SABIO-RK)
MetaNetX Reaction: MNXR146140

Deinococcus radiodurans: In phosphorous-containing anhydrides (EC 3.6.1), DR_2356 (Q9RRX6). Source: Nudix hydrolases that degrade dinucleoside and diphosphoinositol polyphosphates also have 5-phosphoribosyl 1-pyrophosphate (PRPP) pyrophosphatase activity that generates the glycolytic activator ribose 1,5-bisphosphate (PMID 12370170).
  - H2O + 5-Phospho-alpha-D-ribose 1-diphosphate => Phosphate + D-Ribose 1,5-bisphosphate; pH 8.5, 37 °C; concentration(unknown compound) 0.007 mg/ml, kcat/Km(5-Phospho-alpha-D-ribose 1-diphosphate) 1500 M^-1 s^-1, Km(5-Phospho-alpha-D-ribose 1-diphosphate) 0.001 M, kcat 1.5 s^-1
Homo sapiens: In phosphorous-containing anhydrides (EC 3.6.1), NUDT3 (O95989). Source: Nudix hydrolases that degrade dinucleoside and diphosphoinositol polyphosphates also have 5-phosphoribosyl 1-pyrophosphate (PRPP) pyrophosphatase activity that generates the glycolytic activator ribose 1,5-bisphosphate (PMID 12370170).
  - 5-Phospho-alpha-D-ribose 1-diphosphate + H2O => D-Ribose 1,5-bisphosphate + Phosphate; recombinant; pH 8.5, 37 °C; Km(5-Phospho-alpha-D-ribose 1-diphosphate) 0.00038 M, kcat 1 s^-1, concentration(unknown compound) 0.0152 mg/ml, kcat/Km(5-Phospho-alpha-D-ribose 1-diphosphate) 2600 M^-1 s^-1
Homo sapiens: In phosphorous-containing anhydrides (EC 3.6.1), NUDT2 (P50583). Source: Nudix hydrolases that degrade dinucleoside and diphosphoinositol polyphosphates also have 5-phosphoribosyl 1-pyrophosphate (PRPP) pyrophosphatase activity that generates the glycolytic activator ribose 1,5-bisphosphate (PMID 12370170).
  - H2O + 5-Phospho-alpha-D-ribose 1-diphosphate => Phosphate + D-Ribose 1,5-bisphosphate; recombinant; pH 8.5, 37 °C; Km(5-Phospho-alpha-D-ribose 1-diphosphate) 0.00013 M, concentration(unknown compound) 0.075 mg/ml, kcat 0.057 s^-1, kcat/Km(5-Phospho-alpha-D-ribose 1-diphosphate) 440 M^-1 s^-1